Regulon: splA regulon
Organism: Bacillus subtilis subsp. subtilis str. 168
Source: Abasy Atlas
Regulator gene: BSU13920, TRAP-like transcriptional negative regulator of spore photoproduct lyase

Repressed targets (2):
- splA (BSU13920), transcriptional regulator SplA: weak evidence
- splB (BSU13930), spore photoproduct lyase: weak evidence
